Megf8, Mgrn1, Mosmo mouse PMID:34486668
Organism: Mus musculus
Type: Gene Ontology causal activity model
Gene products: Megf8, Mgrn1, Mosmo

Activities:
1. activity of Mosmo [PMID 34486668]
   is causally upstream of or within smoothened signaling pathway [PMID 34486668]
2. activity of Mosmo [PMID 34486668]
   is causally upstream of or within gene expression [PMID 34486668]
3. activity of Mosmo [PMID 34486668]
   is causally upstream of or within in utero embryonic development [PMID 34486668]
4. activity of Mosmo [PMID 34486668]
   is causally upstream of or within left/right pattern formation [PMID 34486668]
5. activity of Mosmo [PMID 34486668]
   is causally upstream of or within heart development [PMID 34486668]
6. activity of Mosmo [PMID 34486668]
   is causally upstream of or within embryonic limb morphogenesis [PMID 34486668]
7. activity of Mosmo [PMID 34486668]
   is causally upstream of or within lung development [PMID 34486668]
8. activity of Mosmo [PMID 34486668]
   is causally upstream of or within embryonic skeletal system development [PMID 34486668]
9. activity of Mosmo [PMID 34486668]
   is causally upstream of or within intracellular protein localization [PMID 34486668]
10. protein binding, enabled by Mosmo [PMID 34486668]
11. protein binding, enabled by Megf8 [PMID 34486668]
12. protein binding, enabled by Mgrn1 [PMID 34486668]